# FERMT2 (FERM domain containing kindlin 2)

Organism: Homo sapiens
Source: PhosphoSitePlus regulatory sites

Modified sites with a known effect (10):
- K153 ubiquitylation: DPTKKKKkKLDDQSE | function: protein degradation | process: cell adhesion, inhibited | PMID 28408404
- K154 ubiquitylation: PTKKKKKkLDDQSED | function: protein degradation | process: cell adhesion, inhibited | PMID 28408404
- S159 phosphorylation: KKKLDDQsEDEALEL | process: carcinogenesis, induced; cytoskeletal reorganization | note: regulates invadopodia formation; induces invadopodia formation | PMID 25646088; 32104508
- S175 phosphorylation: GPLITPGsGSIYSSP | function: protein degradation; molecular association, regulation; ubiquitination | process: cell cycle regulation; cell growth, induced; apoptosis, inhibited; cytoskeletal reorganization; cell adhesion, inhibited | protein binding: CUL9 (induced) | PMID 35469017
- S177 phosphorylation: LITPGSGsIYSSPGL | function: protein degradation; molecular association, regulation; ubiquitination | process: cell cycle regulation; cell growth, induced; apoptosis, inhibited; cytoskeletal reorganization; cell adhesion, inhibited | protein binding: CUL9 (induced) | PMID 35469017
- S180 phosphorylation: PGSGSIYsSPGLYSK | function: protein degradation; molecular association, regulation; ubiquitination | process: cell cycle regulation; cell growth, induced; apoptosis, inhibited; cytoskeletal reorganization; cell adhesion, inhibited | protein binding: CUL9 (induced) | PMID 35469017
- S181 phosphorylation: GSGSIYSsPGLYSKT | function: protein degradation; molecular association, regulation; ubiquitination | process: cell cycle regulation; cell growth, induced; apoptosis, inhibited; cytoskeletal reorganization; cell adhesion, inhibited | protein binding: CUL9 (induced) | PMID 25646088; 35469017
- S186 phosphorylation: YSSPGLYsKTMTPTY | function: protein degradation; molecular association, regulation; ubiquitination | process: cell cycle regulation; cell growth, induced; apoptosis, inhibited; cytoskeletal reorganization; cell adhesion, inhibited | protein binding: CUL9 (induced) | PMID 35469017
- K187 ubiquitylation: SSPGLYSkTMTPTYD | function: protein degradation | process: cell adhesion, inhibited | PMID 28408404
- Y193 phosphorylation: SKTMTPTyDAHDGSP | function: molecular association, regulation | process: cell motility, induced; cell adhesion, induced | protein binding: FBLIM1 (induced) | note: FBLM1 is recruited to focal adhesions. required for cell spreading and migration | PMID 26037143

Protein type: Cytoskeletal; Motility/polarity/chemotaxis
UniProt: Q96AC1
